Lipoprotein biosynthesis (signal peptide cleavage) in Dehalococcoides mccartyi (strain ATCC BAA-2266 / KCTC 15142 / 195) (Dehalococcoides ethenogenes (strain 195))

Class: Protein modification

Member: Lipoprotein signal peptidase, gene lspA (DET1374), UniProt Q3Z6R4, EC 3.4.23.36
  Release of signal peptides from bacterial membrane prolipoproteins. Hydrolyzes -Xaa-Yaa-Zaa-|-(S,diacylglyceryl)Cys-, in which Xaa is hydrophobic (preferably Leu), and Yaa (Ala or Ser) and Zaa (Gly or Ala) have small, neutral side chains.
  Location: Cell membrane; Multi-pass membrane protein
  Evidence for the pathway: by sequence model
